Calcium
Sus scrofa, Comparative Toxicogenomics Database, MeSH D002118

Calcium results in increased activity of protein:
- PDHA1, SOD2 (PMID 16489745)
- OGDH (PMID 20800605)
- RYR1 (PMID 11278295)

Calcium results in decreased phosphorylation of protein modified form:
- PDHA1, SOD2 (PMID 16489745)

Calcium affects the localization of protein:
- CYCS (PMID 16489745)

Interactions in context:
- [Calcium co-treated with Phosphates co-treated with Adenosine Triphosphate] affects the localization of CYCS protein (PMID 16489745)
- [Calcium co-treated with 1,2-bis(2-aminophenoxy)ethane-N,N,N',N'-tetraacetic acid] results in decreased phosphorylation of MYL9 protein (PMID 10942722)
- [ML 7 results in decreased activity of MYLK protein] which results in decreased uptake of Calcium (PMID 9506478)
- [ML 9 results in decreased activity of MYLK protein] which results in decreased uptake of Calcium (PMID 9506478)
- MYLK protein affects the uptake of Calcium (PMID 9506478)
- [embelin results in increased uptake of Calcium] which results in increased activity of NOS3 protein (PMID 20144727)
- Manganese inhibits the reaction [Calcium results in increased activity of OGDH protein] (PMID 20800605)
- OXT protein results in increased abundance of Calcium (PMID 16997130)
- OXT protein results in increased transport of Calcium (PMID 21370738)
- Progesterone affects the reaction [OXT protein results in increased abundance of Calcium] (PMID 16997130)
- Progesterone inhibits the reaction [OXT protein results in increased transport of Calcium] (PMID 21370738)
- Dantrolene inhibits the reaction [Calcium results in increased activity of RYR1 protein] (PMID 11278295)
- [Dantrolene inhibits the reaction [Calcium results in increased activity of RYR1 protein]] which results in decreased secretion of Calcium (PMID 11278295)
- capsazepine inhibits the reaction [Sodium affects the reaction [TRPV1 protein results in increased abundance of Calcium]] (PMID 18230619)
- iodoresiniferatoxin inhibits the reaction [Sodium affects the reaction [TRPV1 protein results in increased abundance of Calcium]] (PMID 18230619)
- Ruthenium Red inhibits the reaction [Sodium affects the reaction [TRPV1 protein results in increased abundance of Calcium]] (PMID 18230619)
- Sodium affects the reaction [TRPV1 protein results in increased abundance of Calcium] (PMID 18230619)

Effects on cell and tissue processes:
- [[4-(6-bromo-1,3-benzodioxol-5-yl)-3a,4,5,9b-3H-cyclopenta(c)quinoline co-treated with bisphenol A] results in increased calcium ion export] which results in increased secretion of Calcium, in Testis (PMID 31266599)
- [4-(6-bromo-1,3-benzodioxol-5-yl)-3a,4,5,9b-3H-cyclopenta(c)quinoline results in increased calcium ion export] which results in increased secretion of Calcium, in Testis (PMID 31266599)
- [bisphenol A results in increased calcium ion export] which results in increased secretion of Calcium, in Testis (PMID 31266599)
- [tetrabromobisphenol A results in increased calcium ion export] which results in increased secretion of Calcium, in Testis (PMID 31266599)
- [artenimol results in decreased calcium ion homeostasis] which results in increased abundance of Calcium, in Ovarian Follicle, Oocytes, Cells, Cultured, Intracellular Fluid (PMID 29309768)
- [artenimol results in decreased calcium ion homeostasis] which results in increased abundance of Calcium, in Ovarian Follicle, Oocytes, Cells, Cultured, Mitochondria (PMID 29309768)
- LRP6 protein affects the reaction [SOX5 protein inhibits the reaction [[Warfarin affects calcium ion homeostasis] which results in increased abundance of Calcium]], in Aortic Valve, Cells, Cultured (PMID 34520801)
- SOX5 protein inhibits the reaction [[Warfarin affects calcium ion homeostasis] which results in increased abundance of Calcium], in Aortic Valve, Cells, Cultured (PMID 34520801)
- [Warfarin affects calcium ion homeostasis] which results in increased abundance of Calcium, in Aortic Valve, Cells, Cultured (PMID 34520801)
- [[sodium molybdate(VI) results in increased abundance of Molybdenum] which affects cellular calcium ion homeostasis] which affects the abundance of Calcium, in Endometrium, Epithelial Cells, Cells, Cultured, Intracellular Space (PMID 39486568)
- SNAI2 protein promotes the reaction [TP53 protein promotes the reaction [[Warfarin results in increased positive regulation of biomineral tissue development] which results in increased abundance of Calcium]], in Aortic Valve, Cells, Cultured (PMID 29358327)
- SNAI2 protein promotes the reaction [[Warfarin results in increased positive regulation of biomineral tissue development] which results in increased abundance of Calcium], in Aortic Valve, Cells, Cultured (PMID 29358327)
- TP53 protein promotes the reaction [[Warfarin results in increased positive regulation of biomineral tissue development] which results in increased abundance of Calcium], in Aortic Valve, Cells, Cultured (PMID 29358327)
- [Warfarin results in increased positive regulation of biomineral tissue development] which results in increased abundance of Calcium, in Aortic Valve, Cells, Cultured (PMID 29358327)
